Organism: Methanobrevibacter smithii

Sub-pathway: 5-amino-1-(5-phospho-D-ribosyl)imidazole-4-carboxylate from 5-amino-1-(5-phospho-D-ribosyl)imidazole (N5-CAIR route)
Step 2 of 2: Probable N5-carboxyaminoimidazole ribonucleotide mutase, gene purE, UniProt P22348, EC 5.4.99.18
  5-carboxyamino-1-(5-phospho-D-ribosyl)imidazole + H(+) = 5-amino-1-(5-phospho-D-ribosyl)imidazole-4-carboxylate [RHEA:13193]
  Evidence for the pathway: by sequence model

Pathway: IMP biosynthesis via de novo pathway (purine metabolism) in Methanobrevibacter smithii.
